Lrfn4 (MGI:MGI:2385612)
GO-CAM causal activity model. Organism: Mus musculus.

Annotated activities:
- Lrfn4 has protein binding; input Dlg4 [physical interaction: PMID 16828986]
Other statements:
- Lrfn4 (located in cell surface) [direct assay: PMID 16828986]